Hydrocortisone (part 1 of 4)
Homo sapiens, Comparative Toxicogenomics Database, MeSH D006854

Hydrocortisone results in increased expression of mRNA:
- ACKR1, ANXA1, GNPAT, NFKBIA, OCLN, RAP1A, RAPGEF3, TSC22D3, VWF (PMID 25763180)
- FKBP5, FOXO1, ITGA10, ITGA5, MAOA, MT1X (PMID 21267416)
- CRY1, DUSP1, PER1, RORA, ZFP36 (PMID 21980503)
- ACACA, ACLY, FASN, SREBF1 (PMID 30776459)
- SCNN1A, SCNN1B, SCNN1G (PMID 17715387)
- H6PD, HSD11B1 (PMID 20410225)
- SFTPB, SFTPC (PMID 2539393)
- ABCC3 (PMID 15979871)
- CEBPA (PMID 30528684)
- CYP3A4 (PMID 12505310)
- CYP3A5 (PMID 23223499)
- GSTA1 (PMID 11297599)
- HDAC1 (PMID 34454011)
- NR3C1 (PMID 25056680)
- TGM1 (PMID 11485391)
- TLR2 (PMID 17033190)

Hydrocortisone results in decreased expression of mRNA:
- ADAM12, ADGRE5, ADGRG1, COL7A1, IGFBP5, MAP3K7, NR3C1, NR6A1, PRUNE2 (PMID 21267416)
- AKT2, APOB, HMGCR, LDLR, SCARB1 (PMID 31075344)
- BMAL1, IL1A, TNF (PMID 21980503)
- CPT1A, PNPLA2, SIRT1 (PMID 30776459)
- FLG, IVL, LORICRIN (PMID 32076005)
- HSD11B2, IGF1, STAR (PMID 30528684)
- CD14, TLR4 (PMID 17033190)
- CYP11A1, SF1 (PMID 34454011)
- CYP2S1 (PMID 22155357)
- IL1B (PMID 29594315)

Hydrocortisone results in decreased expression of protein:
- CYP11A1, HSD11B2, IGF1, STAR (PMID 30528684)
- CD80, CD86 (PMID 15241357)
- PCNA, VEGFA (PMID 17549480)
- AGT (PMID 7473517)
- CCL2 (PMID 20116850)
- HGF (PMID 1459995)
- IL6 (PMID 12682474)
- NR3C1 (PMID 21267416)
- REN (PMID 15743397)

Hydrocortisone results in increased expression of protein:
- CCL3, CCL4 (PMID 20116850)
- CEBPA, HSD11B1 (PMID 30528684)
- INS, NPPA (PMID 7473517)
- EPO (PMID 10694834)
- GH1 (PMID 15833589)
- KLK3 (PMID 11956172)
- SERPINC1 (PMID 12682474)

Hydrocortisone results in increased activity of protein:
- NR3C1, NR3C2 (PMID 15362971)
- ABCC3 (PMID 15979871)
- HSD11B1 (PMID 20410225)

Hydrocortisone affects the expression of mRNA:
- CEBPB, CYP11A1, HSD11B1, IGF1R (PMID 30528684)

Hydrocortisone results in increased localization of protein:
- CDH5, CTNNB1, TJP1 (PMID 25763180)

Hydrocortisone results in decreased secretion of protein:
- CXCL8 (PMID 29935159)
- IL6 (PMID 16255036)

Hydrocortisone results in increased expression of:
- HSD11B1, NR3C1 (PMID 16054388)

Hydrocortisone binds to protein:
- HSD3B1 (PMID 25526675)
- NR3C1 (PMID 11956172)

Hydrocortisone affects the activity of protein:
- AR (PMID 15084347)

Hydrocortisone binds to protein mutant form:
- AR (PMID 11956172)

Hydrocortisone results in decreased susceptibility to protein:
- CXCL8 (PMID 7522859)

Hydrocortisone results in increased export of protein:
- KLK1 (PMID 7473517)

Hydrocortisone affects the expression of protein:
- NPY (PMID 7955553)

Hydrocortisone affects the localization of protein:
- NR3C1 (PMID 32535229)

Hydrocortisone results in increased phosphorylation of protein:
- NR3C1 (PMID 18483179)

Hydrocortisone results in decreased activity of protein:
- TREH (PMID 2751871)

Interactions in context:
- [4-(2-(5,6,7,8-tetrahydro-5,5,8,8-tetramethyl-2-naphthalenyl)-1-propenyl)benzoic acid co-treated with Chir 99021 co-treated with 3-(4-pyridyl)-1H-indole co-treated with Hydrocortisone co-treated with EGF protein co-treated with FGF9 protein] results in increased expression of A2M mRNA (PMID 34480604)
- ABCB1 protein results in increased secretion of Hydrocortisone (PMID 22464980)
- Elacridar inhibits the reaction [ABCB1 protein results in increased secretion of Hydrocortisone] (PMID 22464980)
- valspodar inhibits the reaction [ABCB1 protein results in increased secretion of Hydrocortisone] (PMID 22464980)
- [4-(2-(5,6,7,8-tetrahydro-5,5,8,8-tetramethyl-2-naphthalenyl)-1-propenyl)benzoic acid co-treated with Chir 99021 co-treated with 3-(4-pyridyl)-1H-indole co-treated with Hydrocortisone co-treated with EGF protein co-treated with FGF9 protein] results in decreased expression of ABCC1 mRNA (PMID 34480604)
- Hydrocortisone promotes the reaction [ABCC3 protein affects the transport of calcein AM] (PMID 15979871)
- Orlistat inhibits the reaction [[Rosiglitazone co-treated with TF protein co-treated with INS protein co-treated with Dexamethasone co-treated with 1-Methyl-3-isobutylxanthine co-treated with Hydrocortisone co-treated with Triiodothyronine] results in increased expression of ACACA mRNA] (PMID 33476690)
- [Rosiglitazone co-treated with TF protein co-treated with INS protein co-treated with Dexamethasone co-treated with 1-Methyl-3-isobutylxanthine co-treated with Hydrocortisone co-treated with Triiodothyronine] results in increased expression of ACACA mRNA (PMID 33476690)
- Rosmarinic Acid inhibits the reaction [[Rosiglitazone co-treated with TF protein co-treated with INS protein co-treated with Dexamethasone co-treated with 1-Methyl-3-isobutylxanthine co-treated with Hydrocortisone co-treated with Triiodothyronine] results in increased expression of ACACA mRNA] (PMID 33476690)
- Mifepristone inhibits the reaction [Hydrocortisone results in increased expression of ACKR1 mRNA] (PMID 25763180)
- [4-(2-(5,6,7,8-tetrahydro-5,5,8,8-tetramethyl-2-naphthalenyl)-1-propenyl)benzoic acid co-treated with Chir 99021 co-treated with 3-(4-pyridyl)-1H-indole co-treated with Hydrocortisone co-treated with EGF protein co-treated with FGF9 protein] results in increased expression of ACSL5 mRNA (PMID 34480604)
- [4-(2-(5,6,7,8-tetrahydro-5,5,8,8-tetramethyl-2-naphthalenyl)-1-propenyl)benzoic acid co-treated with Chir 99021 co-treated with 3-(4-pyridyl)-1H-indole co-treated with Hydrocortisone co-treated with EGF protein co-treated with FGF9 protein] results in decreased expression of ACTN2 mRNA (PMID 34480604)
- Orlistat inhibits the reaction [[Rosiglitazone co-treated with TF protein co-treated with INS protein co-treated with Dexamethasone co-treated with 1-Methyl-3-isobutylxanthine co-treated with Hydrocortisone co-treated with Triiodothyronine] results in increased expression of ADIPOQ protein] (PMID 33476690)
- [Rosiglitazone co-treated with TF protein co-treated with INS protein co-treated with Dexamethasone co-treated with 1-Methyl-3-isobutylxanthine co-treated with Hydrocortisone co-treated with Triiodothyronine] results in increased expression of ADIPOQ mRNA (PMID 33476690)
- [Rosiglitazone co-treated with TF protein co-treated with INS protein co-treated with Dexamethasone co-treated with 1-Methyl-3-isobutylxanthine co-treated with Hydrocortisone co-treated with Triiodothyronine] results in increased expression of ADIPOQ protein (PMID 33476690)
- Rosmarinic Acid inhibits the reaction [[Rosiglitazone co-treated with TF protein co-treated with INS protein co-treated with Dexamethasone co-treated with 1-Methyl-3-isobutylxanthine co-treated with Hydrocortisone co-treated with Triiodothyronine] results in increased expression of ADIPOQ mRNA] (PMID 33476690)
- Rosmarinic Acid inhibits the reaction [[Rosiglitazone co-treated with TF protein co-treated with INS protein co-treated with Dexamethasone co-treated with 1-Methyl-3-isobutylxanthine co-treated with Hydrocortisone co-treated with Triiodothyronine] results in increased expression of ADIPOQ protein] (PMID 33476690)
- [4-(2-(5,6,7,8-tetrahydro-5,5,8,8-tetramethyl-2-naphthalenyl)-1-propenyl)benzoic acid co-treated with Chir 99021 co-treated with 3-(4-pyridyl)-1H-indole co-treated with Hydrocortisone co-treated with EGF protein co-treated with FGF9 protein] results in decreased expression of AFP mRNA (PMID 34480604)
- AGT protein results in increased secretion of Hydrocortisone (PMID 28235592)
- AKR1D1 protein results in increased reduction of Hydrocortisone (PMID 30928400)
- [4-(2-(5,6,7,8-tetrahydro-5,5,8,8-tetramethyl-2-naphthalenyl)-1-propenyl)benzoic acid co-treated with Chir 99021 co-treated with 3-(4-pyridyl)-1H-indole co-treated with Hydrocortisone co-treated with EGF protein co-treated with FGF9 protein] results in decreased expression of ALB mRNA (PMID 34480604)
- [4-(2-(5,6,7,8-tetrahydro-5,5,8,8-tetramethyl-2-naphthalenyl)-1-propenyl)benzoic acid co-treated with Chir 99021 co-treated with 3-(4-pyridyl)-1H-indole co-treated with Hydrocortisone co-treated with EGF protein co-treated with FGF9 protein] results in decreased expression of ALDOA mRNA (PMID 34480604)
- [4-(2-(5,6,7,8-tetrahydro-5,5,8,8-tetramethyl-2-naphthalenyl)-1-propenyl)benzoic acid co-treated with Chir 99021 co-treated with 3-(4-pyridyl)-1H-indole co-treated with Hydrocortisone co-treated with EGF protein co-treated with FGF9 protein] results in increased expression of AMHR2 mRNA (PMID 34480604)
- [4-(2-(5,6,7,8-tetrahydro-5,5,8,8-tetramethyl-2-naphthalenyl)-1-propenyl)benzoic acid co-treated with Chir 99021 co-treated with 3-(4-pyridyl)-1H-indole co-treated with Hydrocortisone co-treated with EGF protein co-treated with FGF9 protein] results in increased expression of ANXA1 mRNA (PMID 34480604)
- Mifepristone inhibits the reaction [Hydrocortisone results in increased expression of ANXA1 mRNA] (PMID 25763180)
- [4-(2-(5,6,7,8-tetrahydro-5,5,8,8-tetramethyl-2-naphthalenyl)-1-propenyl)benzoic acid co-treated with Chir 99021 co-treated with 3-(4-pyridyl)-1H-indole co-treated with Hydrocortisone co-treated with EGF protein co-treated with FGF9 protein] results in decreased expression of APOA1 mRNA (PMID 34480604)
- IGF1 protein inhibits the reaction [Hydrocortisone results in decreased expression of APOB mRNA] (PMID 31075344)
- Mifepristone inhibits the reaction [Hydrocortisone results in decreased expression of APOB mRNA] (PMID 31075344)
- Hydrocortisone binds to and results in increased activity of AR protein (PMID 12676605)
- Hydrocortisone binds to and results in increased activity of AR protein mutant form (PMID 11956172)
- [4-(2-(5,6,7,8-tetrahydro-5,5,8,8-tetramethyl-2-naphthalenyl)-1-propenyl)benzoic acid co-treated with Chir 99021 co-treated with 3-(4-pyridyl)-1H-indole co-treated with Hydrocortisone co-treated with EGF protein co-treated with FGF9 protein] results in increased expression of ASCL1 mRNA (PMID 34480604)
- [4-(2-(5,6,7,8-tetrahydro-5,5,8,8-tetramethyl-2-naphthalenyl)-1-propenyl)benzoic acid co-treated with Chir 99021 co-treated with 3-(4-pyridyl)-1H-indole co-treated with Hydrocortisone co-treated with EGF protein co-treated with FGF9 protein] results in increased expression of BMP5 mRNA (PMID 34480604)
- [4-(2-(5,6,7,8-tetrahydro-5,5,8,8-tetramethyl-2-naphthalenyl)-1-propenyl)benzoic acid co-treated with Chir 99021 co-treated with 3-(4-pyridyl)-1H-indole co-treated with Hydrocortisone co-treated with EGF protein co-treated with FGF9 protein] results in increased expression of CAMK2B mRNA (PMID 34480604)
- [4-(2-(5,6,7,8-tetrahydro-5,5,8,8-tetramethyl-2-naphthalenyl)-1-propenyl)benzoic acid co-treated with Chir 99021 co-treated with 3-(4-pyridyl)-1H-indole co-treated with Hydrocortisone co-treated with EGF protein co-treated with FGF9 protein] results in decreased expression of CDC20 mRNA (PMID 34480604)
- [4-(2-(5,6,7,8-tetrahydro-5,5,8,8-tetramethyl-2-naphthalenyl)-1-propenyl)benzoic acid co-treated with Chir 99021 co-treated with 3-(4-pyridyl)-1H-indole co-treated with Hydrocortisone co-treated with EGF protein co-treated with FGF9 protein] results in increased expression of CDH10 mRNA (PMID 34480604)
- GGTI 298 inhibits the reaction [Hydrocortisone results in increased localization of CDH5 protein] (PMID 25763180)
- [4-(2-(5,6,7,8-tetrahydro-5,5,8,8-tetramethyl-2-naphthalenyl)-1-propenyl)benzoic acid co-treated with Chir 99021 co-treated with 3-(4-pyridyl)-1H-indole co-treated with Hydrocortisone co-treated with EGF protein co-treated with FGF9 protein] results in increased expression of CEACAM6 mRNA (PMID 34480604)
- CEBPA protein affects the reaction [Hydrocortisone results in increased expression of FASN mRNA] (PMID 30776459)
- CEBPA protein affects the reaction [Hydrocortisone results in increased expression of SREBF1 mRNA] (PMID 30776459)
- Mifepristone inhibits the reaction [Hydrocortisone results in increased expression of CEBPA mRNA] (PMID 30528684)
- Orlistat promotes the reaction [[Rosiglitazone co-treated with TF protein co-treated with INS protein co-treated with Dexamethasone co-treated with 1-Methyl-3-isobutylxanthine co-treated with Hydrocortisone co-treated with Triiodothyronine] results in increased expression of CEBPA protein] (PMID 33476690)
- [Rosiglitazone co-treated with TF protein co-treated with INS protein co-treated with Dexamethasone co-treated with 1-Methyl-3-isobutylxanthine co-treated with Hydrocortisone co-treated with Triiodothyronine] results in increased expression of CEBPA mRNA (PMID 33476690)
- [Rosiglitazone co-treated with TF protein co-treated with INS protein co-treated with Dexamethasone co-treated with 1-Methyl-3-isobutylxanthine co-treated with Hydrocortisone co-treated with Triiodothyronine] results in increased expression of CEBPA protein (PMID 33476690)
- Rosmarinic Acid affects the reaction [[Rosiglitazone co-treated with TF protein co-treated with INS protein co-treated with Dexamethasone co-treated with 1-Methyl-3-isobutylxanthine co-treated with Hydrocortisone co-treated with Triiodothyronine] results in increased expression of CEBPA mRNA] (PMID 33476690)
- Rosmarinic Acid inhibits the reaction [[Rosiglitazone co-treated with TF protein co-treated with INS protein co-treated with Dexamethasone co-treated with 1-Methyl-3-isobutylxanthine co-treated with Hydrocortisone co-treated with Triiodothyronine] results in increased expression of CEBPA protein] (PMID 33476690)
- Mifepristone affects the reaction [Hydrocortisone affects the expression of CEBPB mRNA] (PMID 30528684)
- [4-(2-(5,6,7,8-tetrahydro-5,5,8,8-tetramethyl-2-naphthalenyl)-1-propenyl)benzoic acid co-treated with Chir 99021 co-treated with 3-(4-pyridyl)-1H-indole co-treated with Hydrocortisone co-treated with EGF protein co-treated with FGF9 protein] results in decreased expression of CIDEC mRNA (PMID 34480604)
- [4-(2-(5,6,7,8-tetrahydro-5,5,8,8-tetramethyl-2-naphthalenyl)-1-propenyl)benzoic acid co-treated with Chir 99021 co-treated with 3-(4-pyridyl)-1H-indole co-treated with Hydrocortisone co-treated with EGF protein co-treated with FGF9 protein] results in increased expression of COL3A1 mRNA (PMID 34480604)
- CRH protein results in increased abundance of Hydrocortisone (PMID 20570051, 8888355)
- [4-(2-(5,6,7,8-tetrahydro-5,5,8,8-tetramethyl-2-naphthalenyl)-1-propenyl)benzoic acid co-treated with Chir 99021 co-treated with 3-(4-pyridyl)-1H-indole co-treated with Hydrocortisone co-treated with EGF protein co-treated with FGF9 protein] results in decreased expression of CRYAB mRNA (PMID 34480604)
- Glycyrrhetinic Acid promotes the reaction [Hydrocortisone inhibits the reaction [IL1B protein results in increased secretion of CSF2 protein]] (PMID 10460758)
- Hydrocortisone inhibits the reaction [IL1B protein results in increased secretion of CSF2 protein] (PMID 10460758)
- GGTI 298 inhibits the reaction [Hydrocortisone results in increased localization of CTNNB1 protein] (PMID 25763180)
- [Catechin co-treated with tert-Butylhydroperoxide co-treated with Hydrocortisone] results in decreased secretion of CXCL8 protein (PMID 29935159)
- [Grape Seed Extract co-treated with tert-Butylhydroperoxide co-treated with Hydrocortisone] results in decreased secretion of CXCL8 protein (PMID 29935159)
- [Hydrocortisone co-treated with lipopolysaccharide, E. coli O26-B6] results in decreased expression of CXCL8 mRNA (PMID 29594315)
- Hydrocortisone inhibits the reaction [Lipopolysaccharides results in increased expression of CXCL8 mRNA] (PMID 26481333)
- Mifepristone inhibits the reaction [Hydrocortisone results in decreased susceptibility to CXCL8 protein] (PMID 7522859)
- [tert-Butylhydroperoxide co-treated with Hydrocortisone] results in decreased secretion of CXCL8 protein (PMID 29935159)
- HDAC1 protein affects the reaction [Hydrocortisone results in decreased expression of CYP11A1 mRNA] (PMID 34454011)
- Mifepristone inhibits the reaction [Hydrocortisone results in decreased expression of CYP11A1 mRNA] (PMID 34454011)
- 3',4'-dimethoxyflavone promotes the reaction [CYP11B1 protein results in increased chemical synthesis of Hydrocortisone] (PMID 22172629)
- alpha-naphthoflavone promotes the reaction [CYP11B1 protein results in increased chemical synthesis of Hydrocortisone] (PMID 22172629)
- beta-Naphthoflavone promotes the reaction [CYP11B1 protein results in increased chemical synthesis of Hydrocortisone] (PMID 22172629)
- CYP11B1 protein affects the metabolism of Hydrocortisone (PMID 16030167)
- CYP11B1 protein results in increased chemical synthesis of Hydrocortisone (PMID 16054388, 19900470)
- [galaxolide results in decreased expression of [HSD3B2 co-treated with CYP21A2]] which results in decreased chemical synthesis of Hydrocortisone (PMID 23084589)
- [4-(2-(5,6,7,8-tetrahydro-5,5,8,8-tetramethyl-2-naphthalenyl)-1-propenyl)benzoic acid co-treated with Chir 99021 co-treated with 3-(4-pyridyl)-1H-indole co-treated with Hydrocortisone co-treated with EGF protein co-treated with FGF9 protein] results in increased expression of CYP24A1 mRNA (PMID 34480604)
- [4-(2-(5,6,7,8-tetrahydro-5,5,8,8-tetramethyl-2-naphthalenyl)-1-propenyl)benzoic acid co-treated with Chir 99021 co-treated with 3-(4-pyridyl)-1H-indole co-treated with Hydrocortisone co-treated with EGF protein co-treated with FGF9 protein] results in increased expression of CYP26B1 mRNA (PMID 34480604)
- CYP2D6 gene SNP affects the reaction [Ethylenethiourea affects the abundance of Hydrocortisone] (PMID 33771511)
- CYP3A4 promoter mutant form inhibits the reaction [Hydrocortisone results in increased expression of CYP3A4 mRNA] (PMID 12505310, 12505310)
- CYP3A4 protein affects the hydroxylation of Hydrocortisone (PMID 2271712)
- CYP3A4 protein affects the metabolism of Hydrocortisone (PMID 15025748, 15941677, 16024008)
- CYP3A4 protein results in increased metabolism of Hydrocortisone (PMID 11907490)
- kaempferol inhibits the reaction [CYP3A4 protein results in increased degradation of Hydrocortisone] (PMID 15266218)
- Quercetin inhibits the reaction [CYP3A4 protein results in increased degradation of Hydrocortisone] (PMID 15266218)
- [4-(2-(5,6,7,8-tetrahydro-5,5,8,8-tetramethyl-2-naphthalenyl)-1-propenyl)benzoic acid co-treated with Chir 99021 co-treated with 3-(4-pyridyl)-1H-indole co-treated with Hydrocortisone co-treated with EGF protein co-treated with FGF9 protein] results in increased expression of CYP3A5 mRNA (PMID 34480604)
- [4-(2-(5,6,7,8-tetrahydro-5,5,8,8-tetramethyl-2-naphthalenyl)-1-propenyl)benzoic acid co-treated with Chir 99021 co-treated with 3-(4-pyridyl)-1H-indole co-treated with Hydrocortisone co-treated with EGF protein co-treated with FGF9 protein] results in increased expression of DCC mRNA (PMID 34480604)
- [4-(2-(5,6,7,8-tetrahydro-5,5,8,8-tetramethyl-2-naphthalenyl)-1-propenyl)benzoic acid co-treated with Chir 99021 co-treated with 3-(4-pyridyl)-1H-indole co-treated with Hydrocortisone co-treated with EGF protein co-treated with FGF9 protein] results in increased expression of DCN mRNA (PMID 34480604)
- [4-(2-(5,6,7,8-tetrahydro-5,5,8,8-tetramethyl-2-naphthalenyl)-1-propenyl)benzoic acid co-treated with Chir 99021 co-treated with 3-(4-pyridyl)-1H-indole co-treated with Hydrocortisone co-treated with EGF protein co-treated with FGF9 protein] results in increased expression of DCX mRNA (PMID 34480604)
- [4-(2-(5,6,7,8-tetrahydro-5,5,8,8-tetramethyl-2-naphthalenyl)-1-propenyl)benzoic acid co-treated with Chir 99021 co-treated with 3-(4-pyridyl)-1H-indole co-treated with Hydrocortisone co-treated with EGF protein co-treated with FGF9 protein] results in increased expression of DHRS9 mRNA (PMID 34480604)
- [4-(2-(5,6,7,8-tetrahydro-5,5,8,8-tetramethyl-2-naphthalenyl)-1-propenyl)benzoic acid co-treated with Chir 99021 co-treated with 3-(4-pyridyl)-1H-indole co-treated with Hydrocortisone co-treated with EGF protein co-treated with FGF9 protein] results in increased expression of DNAJB1 mRNA (PMID 34480604)
- Hydrocortisone inhibits the reaction [[Antimony Potassium Tartrate results in increased abundance of antimonite] which results in decreased expression of DSG1 mRNA] (PMID 32076005)
- Hydrocortisone inhibits the reaction [[sodium arsenite results in increased abundance of arsenite] which results in decreased expression of DSG1 mRNA] (PMID 32076005)
- [4-(2-(5,6,7,8-tetrahydro-5,5,8,8-tetramethyl-2-naphthalenyl)-1-propenyl)benzoic acid co-treated with Chir 99021 co-treated with 3-(4-pyridyl)-1H-indole co-treated with Hydrocortisone co-treated with EGF protein co-treated with FGF9 protein] results in increased expression of EBF1 mRNA (PMID 34480604)
- [4-(2-(5,6,7,8-tetrahydro-5,5,8,8-tetramethyl-2-naphthalenyl)-1-propenyl)benzoic acid co-treated with Chir 99021 co-treated with 3-(4-pyridyl)-1H-indole co-treated with Hydrocortisone co-treated with EGF protein co-treated with FGF9 protein] results in increased expression of EBF3 mRNA (PMID 34480604)
- [4-(2-(5,6,7,8-tetrahydro-5,5,8,8-tetramethyl-2-naphthalenyl)-1-propenyl)benzoic acid co-treated with Chir 99021 co-treated with 3-(4-pyridyl)-1H-indole co-treated with Hydrocortisone co-treated with EGF protein co-treated with FGF9 protein] results in decreased expression of ECSCR mRNA (PMID 34480604)
- 2-(2-amino-3-methoxyphenyl)-4H-1-benzopyran-4-one promotes the reaction [Hydrocortisone inhibits the reaction [EGF protein results in increased abundance of Dinoprostone]] (PMID 17805209)
- [4-(2-(5,6,7,8-tetrahydro-5,5,8,8-tetramethyl-2-naphthalenyl)-1-propenyl)benzoic acid co-treated with Chir 99021 co-treated with 3-(4-pyridyl)-1H-indole co-treated with Hydrocortisone co-treated with EGF protein co-treated with FGF9 protein] results in decreased expression of EGLN3 mRNA (PMID 34480604)
- [4-(2-(5,6,7,8-tetrahydro-5,5,8,8-tetramethyl-2-naphthalenyl)-1-propenyl)benzoic acid co-treated with Chir 99021 co-treated with 3-(4-pyridyl)-1H-indole co-treated with Hydrocortisone co-treated with EGF protein co-treated with FGF9 protein] results in decreased expression of ELAVL3 mRNA (PMID 34480604)
- [4-(2-(5,6,7,8-tetrahydro-5,5,8,8-tetramethyl-2-naphthalenyl)-1-propenyl)benzoic acid co-treated with Chir 99021 co-treated with 3-(4-pyridyl)-1H-indole co-treated with Hydrocortisone co-treated with EGF protein co-treated with FGF9 protein] results in decreased expression of ELAVL4 mRNA (PMID 34480604)
- [4-(2-(5,6,7,8-tetrahydro-5,5,8,8-tetramethyl-2-naphthalenyl)-1-propenyl)benzoic acid co-treated with Chir 99021 co-treated with 3-(4-pyridyl)-1H-indole co-treated with Hydrocortisone co-treated with EGF protein co-treated with FGF9 protein] results in decreased expression of ESRG mRNA (PMID 34480604)
- [4-(2-(5,6,7,8-tetrahydro-5,5,8,8-tetramethyl-2-naphthalenyl)-1-propenyl)benzoic acid co-treated with Chir 99021 co-treated with 3-(4-pyridyl)-1H-indole co-treated with Hydrocortisone co-treated with EGF protein co-treated with FGF9 protein] results in decreased expression of FGB mRNA (PMID 34480604)
